Organism: Homo sapiens
Source: PhosphoSitePlus regulatory sites

Modified sites with a known effect (2):
- Y285 phosphorylation: SPTNNTVyASVTHSN | function: molecular association, regulation | protein binding: Lck (induced); SH2D1A (induced) | PMID 24688028
- Y309 phosphorylation: ENDTITIySTINHSK | function: molecular association, regulation; phosphorylation | process: cell adhesion, induced; signaling pathway regulation | protein binding: Lck (induced); SH2D1A (induced) | note: necessary for ERK phosphorylation | PMID 24688028; 31199820

Protein: SLAMF6 (SLAM family member 6)
Protein type: Membrane protein, integral; Receptor, misc.
UniProt: Q96DU3
